Curated lipid reactions of one Caenorhabditis elegans enzyme (SwissLipids):

1. H2O + Sphingomyelin (iso-d17:1(4E)) => H+ + choline phosphate + Ceramide (iso-d17:1(4E)) (RHEA:34740)

Together, these records describe asm-1 (Sphingomyelin phosphodiesterase 1, Q10916), Caenorhabditis elegans.